Ortholog: structural maintenance of chromosome 4
KEGG ortholog K06675
Symbol: SMC4

## Pathways
  Cell cycle - yeast (map04111)

## Functional classification
  KEGG Orthology (KO) > Brite Hierarchies > Protein families: genetic information processing > Chromosome and associated proteins
  Chromosome and associated proteins > Eukaryotic type > Chromosome condensation proteins > Condensin I
  Chromosome and associated proteins > Eukaryotic type > Chromosome condensation proteins > Condensin II

## Genes in model organisms
  Homo sapiens (human): SMC4
  Mus musculus (house mouse): Smc4
  Drosophila melanogaster (fruit fly): glu
  Caenorhabditis elegans (nematode): smc-4, dpy-27
  Saccharomyces cerevisiae (budding yeast): SMC4
  Arabidopsis thaliana (thale cress): SMC3
  Rattus norvegicus (rat): Smc4
  Danio rerio (zebrafish): smc4
  Schizosaccharomyces pombe (fission yeast): cut3
  Oryza sativa japonica (Japanese rice): 9267154

## Cross-references
  COG: COG1196

## References
  Kimura K et al. Chromosome condensation by a human condensin complex in Xenopus egg extracts. J Biol Chem 276:5417-20 (2001) doi:10.1074/jbc.C000873200
